Regulator: TNF (tumor necrosis factor)
Species: Homo sapiens
Database: CollecTRI2
Regulator class: other regulator or complex
Content: signed links from curated resources and from text mining of abstracts (ExTRI2); counts in brackets are statements of an increase or a decrease

Activated targets (41):
- IL6 (interleukin 6): GOA, SIGNOR (3 up, 0 down); PMID 28159925, 32446778
- IL1B (interleukin 1 beta): GOA; PMID 31124343
- F3 (coagulation factor III, tissue factor): GOA; PMID 24998411
- DEFB103A (defensin beta 103A): GOA; PMID 11085990
- IL33 (interleukin 33): GOA; PMID 31824476
- MMP9 (matrix metallopeptidase 9): GOA; PMID 24299952
- NOTCH4 (notch receptor 4): SIGNOR (2 up, 0 down); PMID 14586405
- SCN9A (sodium voltage-gated channel alpha subunit 9): SIGNOR (2 up, 0 down); PMID 26112872
- SCN4A (sodium voltage-gated channel alpha subunit 4): SIGNOR (2 up, 0 down); PMID 26112872
- SCN5A (sodium voltage-gated channel alpha subunit 5): SIGNOR (2 up, 0 down); PMID 26112872
- HES1 (hes family bHLH transcription factor 1): SIGNOR (2 up, 0 down); PMID 22190977
- SCN2A (sodium voltage-gated channel alpha subunit 2): SIGNOR (2 up, 0 down); PMID 26112872
- MIF (macrophage migration inhibitory factor): GOA; PMID 22952837
- SNAI2 (snail family transcriptional repressor 2): SIGNOR (2 up, 0 down); PMID 20509143
- CCL2 (C-C motif chemokine ligand 2): GOA; PMID 22267480
- BACE1 (beta-secretase 1): GOA
- VCAM1 (vascular cell adhesion molecule 1): GOA
- TNFSF18 (TNF superfamily member 18): GOA; PMID 23892569
- SCN10A (sodium voltage-gated channel alpha subunit 10): SIGNOR (2 up, 0 down); PMID 26112872
- CTSK (cathepsin K): SIGNOR (2 up, 0 down); PMID 11920402
- SCN3A (sodium voltage-gated channel alpha subunit 3): SIGNOR (2 up, 0 down); PMID 26112872
- SCN8A (sodium voltage-gated channel alpha subunit 8): SIGNOR (2 up, 0 down); PMID 26112872
- SERPINA3 (serpin family A member 3): SIGNOR (2 up, 0 down); PMID 11027208
- ERBIN (erbb2 interacting protein): GOA
- NOS2 (nitric oxide synthase 2): GOA
- ICAM1 (intercellular adhesion molecule 1): GOA; PMID 26371161
- LGALS9 (galectin 9): GOA; PMID 25158758
- CX3CR1 (C-X3-C motif chemokine receptor 1): GOA; PMID 12729461
- NOTCH1 (notch receptor 1): SIGNOR (2 up, 0 down); PMID 14586405
- CXCL8 (C-X-C motif chemokine ligand 8): GOA; PMID 31824476
- IDE (insulin degrading enzyme): GOA
- SELE (selectin E): GOA; PMID 26371161
- SCN11A (sodium voltage-gated channel alpha subunit 11): SIGNOR (2 up, 0 down); PMID 26112872
- SCN1A (sodium voltage-gated channel alpha subunit 1): SIGNOR (2 up, 0 down); PMID 26112872
- CRHBP (corticotropin releasing hormone binding protein): GOA; PMID 15345745
- RIPK2 (receptor interacting serine/threonine kinase 2): SIGNOR (2 up, 0 down); PMID 18647246
- NOD2 (nucleotide binding oligomerization domain containing 2): SIGNOR (2 up, 0 down); PMID 18647246
- YTHDC2 (YTH N6-methyladenosine RNA binding protein C2): GOA; PMID 21559518
- CD36 (CD36 molecule (CD36 blood group)): GOA
- JAG2 (jagged canonical Notch ligand 2): SIGNOR (2 up, 0 down); PMID 14586405
- CCL5 (C-C motif chemokine ligand 5): GOA; PMID 28159925

Repressed targets (15):
- ALPL (alkaline phosphatase, biomineralization associated): GOA
- BMP4 (bone morphogenetic protein 4): SIGNOR (0 up, 3 down); PMID 17350185
- COMT (catechol-O-methyltransferase): SIGNOR (0 up, 3 down); PMID 19291302
- DIO1 (iodothyronine deiodinase 1): SIGNOR (0 up, 3 down); PMID 9397972
- DNAH10 (dynein axonemal heavy chain 10): SIGNOR (0 up, 3 down); PMID 31836722
- ESR1 (estrogen receptor 1): GOA
- GATA2 (GATA binding protein 2): GOA
- KDR (kinase insert domain receptor): GOA; PMID 22499991
- LPL (lipoprotein lipase): SIGNOR (0 up, 6 down); PMID 3063839, 16106106
- MC1R (melanocortin 1 receptor): SIGNOR (1 up, 2 down); PMID 9767234
- NOS3 (nitric oxide synthase 3): GOA; PMID 22267480
- NPNT (nephronectin): GOA
- PPARG (peroxisome proliferator activated receptor gamma): GOA; PMID 20164187
- PPARGC1B (PPARG coactivator 1 beta): GOA; PMID 31824476
- SCNN1A (sodium channel epithelial 1 subunit alpha): SIGNOR (0 up, 3 down); PMID 16877633
